An enzyme

## Reaction
  resorcinol + NADPH + H+ + O2 = hydroxyquinol + NADP+ + H2O

## Reactions in KEGG
  Resorcinol + Oxygen + NADPH + H+ <=> Benzene-1,2,4-triol + NADP+ + H2O (R05249)

## Substrates
  resorcinol; NADPH; H+; O2

## Products
  hydroxyquinol; NADP+; H2O

## Pathways
  Benzoate degradation (map00362)
  Microbial metabolism in diverse environments (map01120)

Name of this enzyme: resorcinol 4-hydroxylase (NADPH)
EC 1.14.13.219
Class: Oxidoreductases > Acting on paired donors, with incorporation or reduction of molecular oxygen > With NADH or NADPH as one donor, and incorporation of one atom of oxygen into the other donor
Systematic name: resorcinol,NADPH:oxygen oxidoreductase (4-hydroxylating)

## Comment
  The enzyme, characterized from the bacterium Corynebacterium glutamicum, is a single-component hydroxylase. The enzyme has no activity with NADH. cf. EC 1.14.13.220, resorcinol 4-hydroxylase (NADH), and EC 1.14.14.27, resorcinol 4-hydroxylase (FADH2).

## Orthologs
  resorcinol 4-hydroxylase (NADPH) (K20943)

## History
  EC 1.14.13.219 created 2016

## References
  Huang Y et al. Genetic characterization of the resorcinol catabolic pathway in Corynebacterium glutamicum. Appl Environ Microbiol 72:7238-45 (2006) PMID:16963551
